Carboxin: biotransformation pathway (enviPath, EAWAG-SOIL)

An aerobic route of degradation study in three European soils with both [14C-oxathiine]- carboxin and [14C-UL-phenyl]-carboxin has confirmed the formation of carboxin sulfoxide as the major soil metabolite (up to 78.2% AR) which is converted in part into carboxin sulfone (up to 17.0% AR). Two additional metabolites, oxathiine amide sulfoxide (P/V-54) and oxathiine amide sulfone (P/V-55), were formed with maximum concentrations of 27.4 and 14.5% AR respectively. In addition, a transient ring-opened metabolite coded M6 (see Figure B.8.9) and a metabolite coded M9 (hydrated carboxin sulfoxide) reached maximum levels of 10.1% and 9.9% AR, respectively. None of the remaining radioactive fractions exceeded 5% AR. In a rate study in a fourth European soil, a metabolite coded PH-3 was formed at up to 8.3% AR (phenyl label) after 3 d and exceeded 5% AR at sample points up to 61 d and therefore requires further consideration according to the Guidance Document on the assessment of relevance of metabolites in groundwater (Sanco/221/2000 – rev.10). In the fourth European soil a further metabolite OX-4 reached a maximum of 7.8% AR (oxathiine label) after 28 days and decreased to 6.7% AR at the end of the study. Complete mineralisation to CO2 was significant in both labelled forms of carboxin. In the oxathiine-labelled form, CO2 evolution was 27.4-53.5% AR after 120 days (4 European soils) at 20ºC. In the phenyl-labelled form, CO2 evolution was 21.3-44.3% AR after 120 days (or 60 days if the experiment was of shorter duration) (4 European soils). Unextracted residues reached 11.8-27.6% AR in the oxathiine-labelled form (4 European soils) at 20ºC and 24.9-46.6% AR in the phenyl-labelled form (4 European soils) after 120 days (or 60 days if the experiment was of shorter duration). Based on the available data, the aerobic route of degradation of carboxin in soils proposed by the Notifier is shown in Figure B.8.9. The rate of aerobic degradation of carboxin (two radiolabelled forms) was investigated in four European soils and one US soil (sandy loam – clay loam, pH 5.88-7.6, OC% 1.0-2.7) at 20-25ºC in the dark. The primary metabolite was carboxin sulfoxide and degradation rates for this compound were determined from the studies on the parent. The degradation rate of carboxin sulfone was determined in a separate study in three of the same European soils as used for the studies on carboxin. The degradation rates for the other metabolites (P/V-54, P/V-55, M9, M6, PH-3) were also determined from the studies on the parent compound in three of the European soils.